MNXR196679: reaction in the MetaNetX namespace

Reaction: ent-kaur-16-ene + 2 a reduced flavin + 2 O2 = kauralexin A1 + 2 an oxidized flavin + 2 H2O
Not balanced or not checked.
Compounds:
- ent-kaur-16-ene (MNXM1188; chebi:15415), C20H32, charge 0, SMILES C=C1C[C@@]23CC[C@@H]4C(C)(C)CCC[C@@]4(C)[C@@H]2CC[C@@H]1C3
- a reduced flavin (MNXM728238; chebi:62787), C12H11N4O2*, charge 0, SMILES [*]N1C2=CC(C)=C(C)C=C2NC2=C1NC(=O)NC2=O
- O2 (MNXM735438; chebi:15379), O2, charge 0, SMILES O=O
- kauralexin A1 (MNXM1365604; metacycM:CPD-13539), C20H31O2, charge -1, SMILES CC1(C)CCC[C@]2(C)[C@@H]1CC[C@]13CC(C(=O)[O-])[C@H](CC[C@H]12)C3
- an oxidized flavin (MNXM729100; chebi:60531), C12H8N4O2*, charge -1, SMILES [*]N1C2=CC(C)=C(C)C=C2N=C2C(=O)[N-]C(=O)N=C21
- H2O (WATER; mnx:WATER), H2O, charge 0, SMILES [H]O[H]
EC numbers: 1.14.14

The same reaction in each source database:
- MetaCyc RXN-12599: ent-kaurene + 2 dioxygen + 2 a reduced [NADPH-hemoprotein reductase] => kauralexin A1 + 2 H2O + 2 an oxidized [NADPH-hemoprotein reductase] + H+
